Relations of Homo sapiens SULT1C3 in Comparative Toxicogenomics Database, through Pathway Commons

SULT1C3 controls consumption of tolvaptan [PMID 26660633].
SULT1C3 is affected by S-(1,2-dichlorovinyl)-L-cysteine [PMID 35811015]; antimonite [PMID 32076005]; arsenite(3-) [PMID 32076005]; bisphenol A [PMID 24214726, 32145629]; cyclosporin A [PMID 26660633]; lipopolysaccharide [PMID 35811015].